Pathway figure: Comprehensive review on microbial production of 1,2-propanediol: micro-organisms, metabolic pathways, and metabolic engineering
Paper: A comprehensive review on microbial production of 1,2-propanediol: micro-organisms, metabolic pathways, and metabolic engineering. Yuan-ming Tao, et al. Biotechnol Biofuels. 2021;14:216. PMC8600716, F1
Candidate Homo sapiens genes, from OCR of the figure and alias matching: ATP8A2, WDTC1, GNAS, FUCA1, SSRP1

Caption: Metabolic pathways for the production of 1,2-PDO from l-fucose and l-rhamnose (Deoxyhexose pathway). The genes in Fig. 1 are all from E. coli. fucP: l-fucose permease; rhaT: l-rhamnose permease; fucI: l-fucose isomerase; rhaA: l-rhamnose isomerase; fucK: l-fuculokinase; rhaB: l-rhamnulokinase; fucA: l-fuculose-1-phosphate aldolase; rhaD: l-rhamnulose-1-phosphate aldolase; fucO: propanediol oxidoreductase
